LRPPRC (Homo sapiens): relations recorded in Comparative Toxicogenomics Database
This database curates links between chemicals and genes. Its gene-to-gene pairs are inferred by rule, often only because both genes are linked to the same chemical, so the cited papers may not show a direct effect.

LRPPRC has its expression controlled by FGF2 [PMID 37664457]; INS [PMID 28628672]; NOG [PMID 27188386].
LRPPRC has its state changed by AQP7 [PMID 11972053, 32406909]; AQP9 [PMID 11972053, 19341753, 32406909]; AS3MT [PMID 28537708, 32406909]; CTSL [PMID 23968587, 32406909]; GSTO1 [PMID 16930657, 32406909]; OGA; PNP [PMID 12928150, 19248796, 32406909]; SLCO1B1 [PMID 16479312, 32406909].
LRPPRC is affected by 2,3,7,8-tetrachlorodibenzodioxine [PMID 19770486, 21215274, 21632981, 33387578]; 3',5'-cyclic UMP; 3-isobutyl-1-methyl-7H-xanthine [PMID 28628672]; 4,4'-sulfonyldiphenol [PMID 34186270]; Arsenic [PMID 25304211]; Bisphenol B [PMID 34186270]; CGP 52608 [PMID 28238834]; N(alpha)-methyl-L-tryptophan [PMID 31054353]; N-methyl-4-phenylpyridinium [PMID 24675778]; acrolein [PMID 32699268]; all-trans-retinoic acid [PMID 20530235, 33167477]; alpha-pinene [PMID 32699268]; aristolochic acid A [PMID 33212167]; arsenite(3-) [PMID 32406909]; atrazine [PMID 22378314]; benzo[a]pyrene diol epoxide I [PMID 20018196]; bisphenol A [PMID 34186270]; bisphenol F [PMID 28628672, 34186270]; butanal [PMID 26079696]; clozapine [PMID 34122009]; dexamethasone [PMID 28628672]; dicrotophos [PMID 28302478]; dorsomorphin [PMID 27188386]; doxorubicin [PMID 29803840]; enzyme inhibitor [PMID 23301498].
LRPPRC is affected by ethyl methanesulfonate [PMID 23649840]; formaldehyde [PMID 20655997, 23649840]; indometacin [PMID 28628672]; ivermectin [PMID 32959892]; methyl methanesulfonate [PMID 23649840]; methylmercury chloride [PMID 28001369]; ozone [PMID 32699268]; ribonucleotide; sodium arsenite [PMID 20050688, 29301061]; sunitinib [PMID 31533062]; tanespimycin [PMID 31370342]; thimerosal [PMID 27188386]; trichostatin A [PMID 24935251]; valproic acid [PMID 17963808, 23179753, 25979313, 26272509, 27188386, 28001369 and 1 more]; volatile organic compound [PMID 32699268].
LRPPRC is in a complex with G3BP1; RORA.